Organism: Homo sapiens
Modification: cleavage

Substrates and sites (the sources may list a subunit or partner of the modifying enzyme):
C2: Ser20 [SIGNOR; PMID 31331124]; Arg243 [SIGNOR; PMID 31331124]
C4A: Arg679 [SIGNOR; PMID 9087411]; Arg756 [SIGNOR; PMID 9087411]; Gly1446 [SIGNOR; PMID 9087411]
C4B+2: Arg679 [SIGNOR; PMID 9087411]; Arg756 [SIGNOR; PMID 9087411]; Gly1446 [SIGNOR; PMID 9087411]

Enzyme: C1QC
Protein name: Complement C1q subcomponent subunit C